Regulated entity: DNAH5
Type: protein
Organism: Homo sapiens
Identifier: Q8TE73
Protein name: Dynein axonemal heavy chain 5

Curated causal relations that act on it:
CFAP53 (Cilia- and flagella-associated protein 53) up-regulates the activity of DNAH5 by binding.
  Evidence (PMID 33347437; Mus musculus, embryo): CFAP53 likely facilitates the transport of TTC25 and the dyneins into cilia. CFAP53 at the centriolar satellites may form a complex with TTC25 and ODAs, including DNAH5 and DNAH11, and regulate their trafficking into the cilium (Fig 10B).